Organism: Homo sapiens

Regulation collected from pathway and interaction resources:
1. FOXP3 (Forkhead box protein P3) regulates transcription of [this gene product] [HTRIdb; PMID 20554955]
2. Binding partners, no direction known: RNF40 [HINT, IntAct; PMID 33961781, 25416956]; SWI5 [HINT, IntAct; PMID 21252223, 33961781]

Intercellular roles and location: intracellular

Target: SFR1
Identifier: Q86XK3
Protein name: Swi5-dependent recombination DNA repair protein 1 homolog